Ivermectin
Bos taurus, Comparative Toxicogenomics Database, MeSH D007559

Interactions in context:
- ABCG2 protein polymorphism affects the susceptibility to Ivermectin (PMID 21821808)
- [ABCG2 protein polymorphism affects the susceptibility to Ivermectin] which affects the export of Mitoxantrone (PMID 21821808)
- Ivermectin inhibits the reaction [ABCG2 protein results in increased export of Mitoxantrone] (PMID 21821808)
